Pathway figure: Pyroptosis and inflammasomes in diabetic wound healing
Paper: Pyroptosis and inflammasomes in diabetic wound healing. Xingrui Mu, et al. Front Endocrinol (Lausanne). 2022;13:950798. PMC9389066, F2
Automatic matches of the figure's words to Homo sapiens gene names (unchecked): GSDME, GSDMC, GSDMD, NLRP3
Automatic matches of the figure's words to Mus musculus gene names (unchecked): Gsdme, Gsdmc, Gsdmd, Nlrp3

Caption: Molecular mechanism of pyroptosis. In the canonical inflammasome signaling pathway, PAMPs, DAMPs, and extracellular ATP are stimulated by intracellular signaling molecules and assembled with pro-caspase-1 and ASC to form inflammasomes and activated caspase-1. N-GSDMD perforates cell membranes by forming non-selective pores. In addition, IL-1β and IL-18 were secreted in the pores formed by N-GSDMD. In the non-canonical inflammasome signaling pathway, intracytoplasmic LPS activates caspase-4/5/11, which triggers pyroptosis by cleaving GSDMD. However, oxPAPC competes with LPS for binding to caspase-4, thereby inhibiting pyroptosis. Cleavage of GSDMD leads to K+ efflux that ultimately mediates the assembly of the NLRP3 inflammasome. Moreover, cleavage of GSDMD leads to cleavage of pro-IL-1β and pro-IL-18. In the caspase-3-mediated pathway, active caspase-3 cleaves GSDME to form N-GSDME, inducing pyroptosis. In the caspase-8-mediated pathway, inhibition of TAK1 induces the activation of caspase-8, which cleaves GSDMD, leading to pyroptosis. In addition, under hypoxia, TNF-α activates caspase-8 after apoptosis to pyroptosis, which can regulate the transcription of GSDMC.
